An enzyme

## Reaction
estradiol-17beta + reduced acceptor + O2 = 6beta-hydroxyestradiol-17beta + acceptor + H2O

## Reactions in KEGG
Estradiol-17beta + Reduced acceptor + Oxygen <=> 6beta-Hydroxy-17beta-estradiol + Acceptor + H2O (R03086)

## Substrates
estradiol-17beta; reduced acceptor; O2

## Products
6beta-hydroxyestradiol-17beta; acceptor; H2O

## Pathways
Steroid hormone biosynthesis (map00140)

Name of this enzyme: estradiol 6beta-monooxygenase
EC 1.14.99.11
Class: Oxidoreductases > Acting on paired donors, with incorporation or reduction of molecular oxygen > Miscellaneous
Systematic name: estradiol-17beta,hydrogen-donor:oxygen oxidoreductase (6beta-hydroxylating)
Also called: estradiol 6beta-hydroxylase

## History
EC 1.14.99.11 created 1965 as EC 1.14.1.10, transferred 1972 to EC 1.14.99.11

## References
Haines WJ. The biosynthesis of adrenal cortex hormones. Recent Progr Hormone Res 7:255-305 (1952)
Mueller GC and Rumney G. Formation of 6beta-hydroxy and 6-keto derivatives of estradiol-16-C14 by mouse liver microsomes. J Am Chem Soc 79:1004-1005 (1957)
